The enzyme modules incorporated into the RBC metabolic network []
Evaluation of rate law approximations in bottom-up kinetic models of metabolism. Bin Du, et al. BMC Syst Biol. 2016;10:40. PMC4895898, F2

Schematic of the enzyme modules incorporated into the RBC metabolic network []. The ten modules constructed were primarily located in glycolysis and the pentose phosphate pathway. Other pathways were included as Q-linear kinetics approximations
